Relations between molecules in a Homo sapiens pathway from PathBank.
Pathway Commons derived these pairs by rule from the database's reactions. Any PMIDs belong to those reactions, and may not test the pair.

- ATP is used to produce adenosine 5'-monophosphate, diphosphate(4-).

Genes (0): 
Small molecules (3): ATP; adenosine 5'-monophosphate; diphosphate(4-)

Pathway: Efavirenz Action Pathway